# 1.A.137. The Ductin Channel Complex (Ductin) Family (TC 1.A.137)

Transporter Classification Database family. Class 1: Channels/Pores; subclass 1.A: α-Type Channels.

Ductins are believed to be highly conserved multifunctional proteins serving as 1) the subunit c or proteolipid component of eukaryotic vacuolar and archaeal H+-translocating ATPases (TC #3.A.2), 2) the channel-forming protein component of a form of gap junction in metazoans (TC #1.A.24), and 3) a putative neurotransmitter release channel, the ''Mediatophore complex,'' in synaptic vesicles of animals. Ductin consists of a four TMS bundle and arose by intragenic duplication of a 2 TMS-encoding genetic unit equivalent to the gene encoding the c-subunits of F-type ATPases (TC #3.A.2). Ductin complexes can transport molecules as large as acetyl choline and glutamate. The ductin pore in V-type ATPases may not provide the pathway for the transport of protons and has been suggested to instead accomodate the polypeptide chains of the stalk. Yeast (S. cerevisiae) contains three ductin paralogues, VMA11, TFP3 and PPA1. This family was previously assigned TC# 9.B.16.

Ca2+-dependent acetylcholine release in: i) proteoliposomes, ii) Xenopus oocytes, and iii) release-deficient cell lines is dependent on the expression of the mediatophore, a protein isolated from the plasma membrane of cholinergic nerve terminals of the Torpedo electric organ. The role of the mediatophore in quantal acetylcholine release, its possible involvement in morphological changes affecting the presynaptic membrane during the release, and its interactions with others proteins of the cholinergic nerve terminal has been discussed (Bloc et al. 2000).

Immunological stimulation of T cells by phytohemagglutinin (PHA) enhances the synthesis and release of acetylcholine (ACh). Mediatophore, homooligomers of a 16-kDa subunit homologous to the proteolipid subunit c of vacuolar H+-ATPase mediates ACh release from T cells (Tomina and Takahata 2012). Mediatophore protein is present in the cytoplasm and on the plasma membrane of T cells. Mediatophore gene expression is up-regulated by immunological T cell activation by PHA, and anti-mediatophore small interference RNA down-regulated mediatophore gene expression, significantly reducing ACh release (Birman et al. 1990). Thus, T cells express mediatophores, which then play a key role in mediating ACh release, and mediatophore expression is regulated by immunological stimulation. Mediatophores, identical to the c-subunit in V-type ATPases, ATP6V0C, also mediate dopamine release from nerve terminals in the striatum of DA neurons (Jin et al. 2012).

Reversible binding of divalent cations to ductin protein assemblies provides a possible new regulatory mechanism of membrane traffic processes (Sebők-Nagy et al. 2023. Ductins comprise a family of homologous and structurally similar membrane proteins with 2 or 4 TMSs. The active forms of ductins are membranous ring- or star-shaped oligomeric assemblies; they provide various pore, channel, gap-junction functions, and they may assist in membrane fusion processes. They also serve as the rotor c-ring domain of V- and F-ATPases (see TC family # 3.A.2). All functions of the ductins have been reported to be sensitive to the presence of certain divalent metal cations, Me2+, most frequently Cu2+ or Ca2+ for most of the better known members of the family. Possibly certain divalent cations structurally modulate the various functions of ductin assemblies by affecting their stability by reversible non-covalent binding to them. A fine control of the stability of the assembly ranging from separated monomers through a loosely/weakly to tightly/strongly assembled ring might render precise regulation of ductin functions possible (Sebők-Nagy et al. 2023). The role of direct binding of Me2+ to the c-ring subunit of active ATP hydrolase in autophagy and the mechanism of Ca2+-dependent formation of the mitochondrial permeability transition pore are also possibilities.

The generalized transport reaction proposed for ductin or mediatophore is:

Small molecules (cytoplasm) small molecules (out or cytoplasm of an adjacent cell)